Caption: Biosynthesis pathway for ectoine. l-Aspartate-β-semialdehyde (ASA) is converted into l-2,4-diaminobutyrate (DABA) by the enzyme DABA aminotransferase, encoded by the ectB gene. DABA is converted into N-γ-acetyl-l-2,4-diaminobutyrate (ADABA) by DABA acetyltransferase, encoded by the ectA gene, and l-ectoine (Ect) is formed from ADABA by ectoine synthetase, encoded by the ectC gene (, , ). Ectoine can then be hydroxylated to form 5-hydroxyectoine (EctOH) by the enzyme ectoine hydroxylase, encoded by the ectD gene (, ). CoA, coenzyme A.
Paper: Metabolomic Characterization of the Salt Stress Response in Streptomyces coelicolor  . Stefan Kol, et al. Appl Environ Microbiol. 2010 Apr;76(8):2574-2581. PMC2849216, F1
Pathway figure: Biosynthesis pathway for ectoine
